MNXR145629: Maltodextrin glucosidase (dextrin)

Reaction: 2 D-glucose = Dextrin + 2 H2O
Not balanced or not checked.
Compounds:
- D-glucose (MNXM1364061; chebi:4167), C6H12O6, charge 0, SMILES OC[C@H]1OC(O)[C@H](O)[C@@H](O)[C@@H]1O
- Dextrin (MNXM737240; seedM:cpd11594)
- H2O (WATER; mnx:WATER), H2O, charge 0, SMILES [H]O[H]

The same reaction in each source database:
- ModelSEED rxn10401 (Maltodextrin glucosidase (dextrin); MLTG6): 2 H2O + Dextrin = 2 D-Glucose
